# Archaeal Rpo11/eukaryotic RPB11/RPC19 RNA polymerase subunit
Organism: Homo sapiens
Source: UniProt family, family

Members (4):
- POLR1D, POLR2J, POLR2J2, POLR2J3